Candidate Homo sapiens genes, from OCR of the figure and alias matching: RHO, SMAD7, SMAD2, SMAD3, RECK, IHH, SHH, FGF21

Caption: Signal transduction pathways in PSCs activation. PSCs can be activated by MAPK, Rho/ROCK, NF-κB, PI3K/AKT, JAK/STAT, and sonic hedgehog-Gli1 pathway. Smads pathway play a dual role in this process. And PPAR-γ pathway will inhibit the activation of PSCs.
Paper: Molecular Mechanism of Pancreatic Stellate Cells Activation in Chronic Pancreatitis and Pancreatic Cancer. Guihua Jin, et al. J Cancer. 2020;11(6):1505-1515. PMC6995390, F2
Pathway figure: Signal transduction pathways in PSCs activation
